edelfosine
Homo sapiens, Comparative Toxicogenomics Database, MeSH C026659

Edelfosine results in increased expression of protein:
- PTGS2 (PMID 12485854)

Interactions in context:
- edelfosine inhibits the reaction [Nicotine results in increased phosphorylation of BCL2 protein] (PMID 12421819)
- edelfosine inhibits the reaction [Tetradecanoylphorbol Acetate results in increased expression of BCL2 protein] (PMID 9295281)
- edelfosine promotes the reaction [Cytarabine results in decreased expression of BCL2 protein] (PMID 9295281)
- edelfosine inhibits the reaction [F2RL1 protein promotes the reaction [allyl isothiocyanate results in increased activity of TRPA1 protein]] (PMID 17571167)
- edelfosine inhibits the reaction [F2RL1 protein promotes the reaction [cinnamaldehyde results in increased activity of TRPA1 protein]] (PMID 17571167)
- edelfosine inhibits the reaction [Cytarabine affects the localization of PLCB2 protein] (PMID 9295281)
- edelfosine inhibits the reaction [Tetradecanoylphorbol Acetate affects the localization of PLCB2 protein] (PMID 9295281)

Effects on cell and tissue processes:
- Celecoxib inhibits the reaction [edelfosine results in increased apoptotic process], in Breast, Epithelial Cells, Cell Line, Transformed (PMID 12485854)
- edelfosine promotes the reaction [Cytarabine results in increased apoptotic process], in HL-60 Cells (PMID 9295281)
- edelfosine results in increased apoptotic process, in Lung, Cell Line, Tumor (PMID 12421819)
- edelfosine results in increased apoptotic process, in Breast, Epithelial Cells, Cell Line, Transformed (PMID 12485854)
